Pathway: N-acetylneuraminate degradation
Organism: Borreliella afzelii (strain PKo) (Borrelia afzelii)

Class: Amino-sugar metabolism

Sub-pathway: D-fructose 6-phosphate from N-acetylneuraminate
Step 3 of 5: N-acetylmannosamine-6-phosphate 2-epimerase, gene nanE (BAPKO_0688), UniProt Q0SMK9, EC 5.1.3.9
  an N-acyl-D-mannosamine 6-phosphate => an N-acyl-D-glucosamine 6-phosphate [RHEA:23932]
  aldehydo-N-acetyl-D-mannosamine 6-phosphate => N-acetyl-D-glucosamine 6-phosphate [RHEA:25257]
  Function: Epimerase involved in the degradation of sialic acid. Converts N-acetylmannosamine-6-phosphate (ManNAc-6-P) to N-acetylglucosamine-6-phosphate (GlcNAc-6-P).
  Evidence for the pathway: by sequence model
Step 5 of 5: Glucosamine-6-phosphate deaminase, gene nagB (BAPKO_0153), UniProt Q0SP13, EC 3.5.99.6
  alpha-D-glucosamine 6-phosphate + H2O = beta-D-fructose 6-phosphate + NH4(+) [RHEA:12172]
  Regulation: Allosterically activated by N-acetylglucosamine 6-phosphate (GlcNAc6P).
  Function: Catalyzes the reversible isomerization-deamination of glucosamine 6-phosphate (GlcN6P) to form fructose 6-phosphate (Fru6P) and ammonium ion.
  Evidence for the pathway: by sequence model
